Transport, triacylglycerol in an organism that the file does not name
Subsystem of OptFlux repository model iLB1027, a genome-scale metabolic model of an organism that the file does not name. It holds 4 reactions.
The model file names no subsystems; reactions are grouped by the subsystem or pathway that their identifiers have in BiGG, VMH, KEGG or MetaCyc, so a group may be only a fragment of its pathway.

1. Lipid body accumulation TAG(16:1(9Z)/16:0/16:0); plastid to cytosol (TAG_HDE_PALM_PALMt_h)
   Triacylglycerol (16:1(9Z)/16:0/16:0) [chloroplast] → Triacylglycerol (16:1(9Z)/16:0/16:0) [cytoplasm]

2. Lipid body accumulation TAG(16:1(9Z)/16:0/18:1(9Z)); plastid to cytosol (TAG_HDE_PALM_OLEt_h)
   Triacylglycerol (16:1(9Z)/16:0/18:1(9Z)) [chloroplast] → Triacylglycerol (16:1(9Z)/16:0/18:1(9Z)) [cytoplasm]

3. Lipid body accumulation TAG(16:1(9Z)/16:1(9Z)/16:0); plastid to cytosol (TAG_HDE_HDE_PALMt_h)
   Triacylglycerol (16:1(9Z)/16:1(9Z)/16:0) [chloroplast] → Triacylglycerol (16:1(9Z)/16:1(9Z)/16:0) [cytoplasm]

4. Lipid body accumulation TAG(16:1(9Z)/16:1(9Z)/18:1(9Z)); plastid to cytosol (TAG_HDE_HDE_OLEt_h)
   Triacylglycerol (16:1(9Z)/16:1(9Z)/18:1(9Z)) [chloroplast] → Triacylglycerol (16:1(9Z)/16:1(9Z)/18:1(9Z)) [cytoplasm]